Pathway: trehalose biosynthesis
Organism: Mycobacterium avium (strain 104)

Class: Glycan biosynthesis

Member: Trehalose-6-phosphate synthase, gene otsA (MAV_0666), UniProt A0QAK7, EC 2.4.1.15, 2.4.1.347
  ADP-alpha-D-glucose + D-glucose 6-phosphate = alpha,alpha-trehalose 6-phosphate + ADP + H(+) [RHEA:53880]
  CDP-alpha-D-glucose + D-glucose 6-phosphate = alpha,alpha-trehalose 6-phosphate + CDP + H(+) [RHEA:53884]
  GDP-alpha-D-glucose + D-glucose 6-phosphate = alpha,alpha-trehalose 6-phosphate + GDP + H(+) [RHEA:14605]
  TDP-alpha-D-glucose + D-glucose 6-phosphate = 5-methyl-UDP + alpha,alpha-trehalose 6-phosphate + H(+) [RHEA:53888]
  D-glucose 6-phosphate + UDP-alpha-D-glucose = alpha,alpha-trehalose 6-phosphate + UDP + H(+) [RHEA:18889]
  Evidence for the pathway: by similarity
Member: Trehalose-phosphate phosphatase, gene otsB (MAV_4338), UniProt A0QKN5, EC 3.1.3.12
  alpha,alpha-trehalose 6-phosphate + H2O = alpha,alpha-trehalose + phosphate [RHEA:23420]
  Cofactors: Mg(2+)
  Function: Removes the phosphate from trehalose 6-phosphate to produce free trehalose.
